Pathway figure: Sulfur and methane oxidation by a single microorganism
Paper: Sulfur and methane oxidation by a single microorganism. Joo-Han Gwak, et al. Proc Natl Acad Sci U S A. 2022 Aug 9;119(32):e2114799119. PMC9371685, F4
Candidate Homo sapiens genes, from OCR of the figure and alias matching: NHS, RHO, C2, CYC1, ACD

Caption: Proposed central carbon and energy metabolism in strain HY1 and differential protein abundance between methane-grown and thiosulfate-grown cells. The color scale indicates whether proteins have higher abundance in methane-grown (red) or thiosulfate-grown (blue) cells. The intensity of the color in each protein indicates the relative fold change difference (log2FC). Methane oxidation: Methane is oxidized to methanol by the soluble methane monooxygenase, sMMO (MHY1_02902–2908). The produced methanol is oxidized to formaldehyde via the lanthanide-dependent MDH, XoxF (MHY1_02202 was the most abundant MDH). Formaldehyde oxidation to formate then proceeds via the tetrahydromethanopterin (H4MPT) pathway, and C1 incorporation into the serine cycle is mediated by the tetrahydrofolate (H4F) carbon-assimilation pathway. Sulfur oxidation: In the periplasm, two thiosulfate molecules are oxidized to tetrathionate by thiosulfate dehydrogenase, DoxDA (MHY1_01298), and then TetH (MHY1_02468) hydrolyzes tetrathionate to sulfate and disulfane monosulfonic acid, which most probably decomposes spontaneously to thiosulfate and sulfur. Sulfane sulfur derived from thiosulfate and sulfide via SoxYZAB (MHY1_00063–66) and Sqr (MHY1_02376), respectively, is transported into the cytoplasm via PmpAB (MHY1_00234–235 and MHY1_01361–1362; only MHY1_01361–1362 are indicated here), then transferred to the DsrEFH (MHY1_00081–83) and DsrC (MHY1_00084) via the sulfur-transporting complex [rhodanese (MHY1_01281)-TusA (MHY1_00072)-DsrE2A (MHY1_00073)]. The persulfurated DsrC is oxidized to DsrC and sulfite by DsrAB sulfite reductase (MHY1_00079–80), thereby releasing electrons to the iron–sulfur flavoprotein, DsrL (MHY1_00087). Sulfite is probably transported to the periplasm by a TauE-like exporter (MHY1_01299). The sulfite:cytochrome c oxidoreductase, SorAB (MHY1_p00095–0096), encoded in the megaplasmid, might be involved in sulfite oxidation. It is speculated that the TauD/DsrQ protein (MHY1_00078) catalyzes the release of sulfite during the breakdown of sulfonates.
